L-cysteine biosynthesis in Capsicum annuum (Capsicum pepper)

Class: Amino-acid biosynthesis

Sub-pathway: L-cysteine from L-serine
Step 2 of 2: Cysteine synthase, chloroplastic/chromoplastic, UniProt P31300, EC 2.5.1.47
  O-acetyl-L-serine + hydrogen sulfide = L-cysteine + acetate [RHEA:14829]
  Cofactors: pyridoxal 5'-phosphate
  Location: Plastid, chloroplast stroma. Plastid, chromoplast
